MNXR112262: 6-iminocyclohexa-2,4-dienone oxidoreductase (dimerizing)

Reaction: Reduced acceptor + 2-aminophenoxazin-3-one = 2 6-iminocyclohexa-2,4-dienone + Acceptor
Not balanced or not checked.
Compounds:
- Reduced acceptor (MNXM1102419; keggC:C00030)
- 2-aminophenoxazin-3-one (MNXM2601; chebi:17293), C12H8N2O2, charge 0, SMILES NC1=CC2=NC3=CC=CC=C3OC2=CC1=O
- 6-iminocyclohexa-2,4-dienone (MNXM2793; chebi:55409), C6H5NO, charge 0, SMILES N=C1C=CC=CC1=O
- Acceptor (MNXM8975; keggC:C00028)
EC numbers: 1.10.3.4 (o-aminophenol oxidase)

The same reaction in each source database:
- KEGG R08763 (6-iminocyclohexa-2,4-dienone oxidoreductase (dimerizing)): 2 6-Iminocyclohexa-2,4-dienone + Acceptor <=> 2-Aminophenoxazin-3-one + Reduced acceptor
